NUF2 (SGD:S000005430)
Organism: Saccharomyces cerevisiae S288C
Type: Gene Ontology causal activity model

Annotated activities:
- NUF2 acts in chromosome segregation [genetic interaction: PMID 11266451]
Other statements:
- NUF2 (contributes to microtubule binding) [direct assay: PMID 17195848]
- NUF2 (located in condensed chromosome, centromeric region) [direct assay: PMID 11266451]
- NUF2 (located in kinetochore) [direct assay: PMID 11511347]
- NUF2 (located in spindle microtubule) [direct assay: PMID 11266451]
- NUF2 (located in spindle pole body) [direct assay: PMID 8188751]
- NUF2 (part of Ndc80 complex) [physical interaction: PMID 11179222]